nopaline degradation (MetaCyc pathway; reactions matched in BKMS-react)

1. Nopaline + H2O + Acceptor <=> L-Arginine + 2-Oxoglutarate + Reduced acceptor
   enzyme: no enzyme assigned;  (EC 1.5)
   note: natural substrates, generic
   ids: MetaCyc D-NOPALINE-DEHYDROGENASE-RXN
Gene names in square brackets are Swiss-Prot proteins with that EC number.